Synthesis of Gold Nanoparticle Decorated Borophene Nanosheets (Au@BNSs) by the Intrinsic Reducing Power of BNSs and (b) Mechanistic Pathway for the Formation of AuNPs
In Situ Synthesis of Gold Nanoparticle-Decorated
Borophene (Au@BNSs) Nanozymes with Glucose Oxidase and Peroxidase
Activity for Colorimetric Detection of Glucose. Pulakesh Borah, et al. ACS Omega. 2025 Jul 21;10(29). PMC12311675, F1

(a) Synthesis of Gold Nanoparticle Decorated Borophene Nanosheets (Au@BNSs) by the Intrinsic Reducing Power of BNSs and (b) Mechanistic Pathway for the Formation of AuNPs
